L-proline biosynthesis in Pectobacterium carotovorum subsp. carotovorum (strain PC1)

Class: Amino-acid biosynthesis

Sub-pathway: L-glutamate 5-semialdehyde from L-glutamate
Step 1 of 2: Glutamate 5-kinase, gene proB (PC1_3284), UniProt C6DCX5, EC 2.7.2.11
  L-glutamate + ATP = L-glutamyl 5-phosphate + ADP [RHEA:14877]
  Location: Cytoplasm
  Function: Catalyzes the transfer of a phosphate group to glutamate to form L-glutamate 5-phosphate.
  Evidence for the pathway: by sequence model
Step 2 of 2: Gamma-glutamyl phosphate reductase, gene proA (PC1_3283), UniProt C6DCX4, EC 1.2.1.41
  L-glutamate 5-semialdehyde + phosphate + NADP(+) = L-glutamyl 5-phosphate + NADPH + H(+) [RHEA:19541]
  Location: Cytoplasm
  Function: Catalyzes the NADPH-dependent reduction of L-glutamate 5-phosphate into L-glutamate 5-semialdehyde and phosphate. The product spontaneously undergoes cyclization to form 1-pyrroline-5-carboxylate.
  Evidence for the pathway: by sequence model
